The Die2/ALG10 Glycosyl Transferase (Die2/ALG10) Family (TC 9.B.231)
============================================================

Transporter Classification Database family. Class 9: Incompletely Characterized Transport Systems; subclass 9.B: Putative transport proteins. 6 transport systems.

9.B.231.1.1  Dol-P-Glc:Glc(2)Man(9)GlcNAc(2)-PP-Dol alpha-1,2-glucosyltransferase (EC 2.4.1.256) (Alpha-1,2-glucosyltransferase ALG10-A) (Alpha-2-glucosyltransferase ALG10) (Asparagine-linked glycosylation protein 10) (Dolichyl-phosphoglucose-dependent glucosyltransferase ALG10)FungiDIE2 of Saccharomyces cerevisiae
Protein: DIE2 (P50076) - Dol-P-Glc:Glc(2)Man(9)GlcNAc(2)-PP-Dol alpha-1,2-glucosyltransferase - Saccharomyces cerevisiae (strain ATCC 204508 / S288c) (Baker's yeast) - 11 TMS - Endoplasmic reticulum membrane / Multi-pass membrane protein
PMIDs: 7565092, 8701610, 9169869, 9597543
Pfam: PF04922

9.B.231.1.2  α-1,2-glucosyl transferase of 458 aas and 11 TMSs. Possibly adolichyl-phosphate-glucose/glycolipid α-glucosyltransferase.
Example: Glucosyl transferase of Galdieria sulphuraria (Red alga)
Protein: Gasu_44200 (M2XWS7) - Alpha-1,2-glucosyltransferase - Galdieria sulphuraria (Red alga) - 11 TMS

9.B.231.1.3  Alg10 of 644 aas and 11 TMSs
Example: Alg10 of Marssonina brunnea (Marssonina leaf spot fungus)
Protein: K1WSG6 - Putative alpha-1,2 glucosyltransferase alg10 - Marssonina brunnea f. sp. multigermtubi (strain MB_m1) (Marssonina leaf spot fungus) - 11 TMS

9.B.231.1.4  Uncharacterized protein of 415 aas and 12 TMSs.
Example: UP of Teredinibacter turnerae
Protein: C5BKP4 - Putative membrane protein - Teredinibacter turnerae (strain ATCC 39867 / T7901) - 11 TMS

9.B.231.1.5  ALG10, the α1,2-glucosyltransferase that transfers the terminal glucose residue to the lipid-linked precursor, of 509 aas and 12 TMSs. Expressed in leaf epidermal cells with a reticular distribution pattern resembling endoplasmic reticulum (ER) localization. An insertion mutant (alg10-1) accumulated mainly lipid-linked Glc(2) Man(9) GlcNAc(2) and displayed a severe protein underglycosylation defect. alg10-1 mutant plants had altered leaf size when grown in soil and showed activation of the unfolded protein response, increased salt sensitivity and suppression of the phenotype of α-glucosidase I-deficient plants (Farid et al. 2011).
Example: ALG10 of Arabidopsis thaliana (Mouse-ear cress)
Protein: ALG10 (Q8L638) - Dol-P-Glc:Glc(2)Man(9)GlcNAc(2)-PP-Dol alpha-1,2-glucosyltransferase - Arabidopsis thaliana (Mouse-ear cress) - 12 TMS - Endoplasmic reticulum membrane / Multi-pass membrane protein

9.B.231.1.6  Dolichyl-phosphate-glucose:glycolipid α-glucosyltransferase (Die2/Alg10 family member) of 919 aas and 10 - 12 TMSs.
Example: Die2 of Toxoplasma gondii
Protein: TGME49_263690 (S8GD98) - Uncharacterized protein - Toxoplasma gondii (strain ATCC 50611 / Me49) - 10 TMS